EC 3.4.17.6: alanine carboxypeptidase (BRENDA)
Reaction: Release of a C-terminal alanine from a peptide or a variety of pteroyl or acyl groups
Class: Hydrolases > Acting on peptide bonds (peptidases) > Metallocarboxypeptidases
Synonyms: D-Ala carboxypeptidase IB-C, EC 3.4.12.11, N-benzoyl-L-alanine-aminohydrolase

Protein:
- Rhodococcus equi [Miyagawa 1986]
- mutant K12 with decreased activity; Escherichia coli [Iwaya 1977]
- unidentified; Soil bacterium [Levy 1969]

Natural substrates and products:
- 4-aminobenzoylalanine + H2O -> ?; Soil bacterium [Levy 1969]
- peptidyl-L-alanine + H2O -> ? (peptide can be replaced by a variety of pteroyl or acyl groups, absolute specificity for alanine in carboxyl-terminal position); Soil bacterium [Levy 1969]

Substrates and products:
- 4-amino-4-deoxypteroyl-Ala + H2O => 4-amino-4-deoxypteroate + Ala; Soil bacterium [Levy 1969]
- 4-aminobenzoyl-Ala + H2O => 4-aminobenzoate + Ala; Soil bacterium [Levy 1969]
- acyl-Ala + H2O => ? + Ala; Soil bacterium [Levy 1969]
- Ala-Ala + H2O => Ala + Ala; Soil bacterium [Levy 1969]
- benzoyl-Ala + H2O => benzoate + Ala; Soil bacterium, Rhodococcus equi [Levy 1969, Miyagawa 1986]
- benzyloxycarbonyl-Ala + H2O => benzyloxy-CHO + Ala; Soil bacterium [Levy 1969]
- benzyloxycarbonyl-Ala-Ala + H2O => benzyloxycarbonyl-Ala + Ala; Soil bacterium [Levy 1969]
- benzyloxycarbonyl-Asp-Ala + H2O => benzyloxycarbonyl-Asp + Ala; Soil bacterium [Levy 1969]
- benzyloxycarbonyl-Ile-Ala + H2O => benzyloxycarbonyl-Ile + Ala; Soil bacterium [Levy 1969]
- benzyloxycarbonyl-Leu-Ala + H2O => benzyloxycarbonyl-Leu + Ala; Soil bacterium [Levy 1969]
- benzyloxycarbonyl-Met-Ala + H2O => benzyloxycarbonyl-Met + Ala; Soil bacterium [Levy 1969]
- benzyloxycarbonyl-Phe-Ala + H2O => benzyloxycarbonyl-Phe + Ala; Soil bacterium [Levy 1969]
- benzyloxycarbonyl-Ser-Ala + H2O => benzyloxycarbonyl-Ser + Ala; Soil bacterium [Levy 1969]
- Glu-Ala + H2O => Glu + Ala; Soil bacterium [Levy 1969]
- Ile-Ala + H2O => Ile + Ala; Soil bacterium [Levy 1969]
- Leu-Ala + H2O => Leu + Ala; Soil bacterium [Levy 1969]
- Met-Ala + H2O => Met + Ala; Soil bacterium [Levy 1969]
- N-benzoyl-Gly-Ala + H2O -> N-benzoyl-Gly + Ala; Soil bacterium [Levy 1969]
- N-benzoyl-Gly-Ala + H2O => N-benzoyl-Gly + Ala; Rhodococcus equi [Miyagawa 1986]
- N-benzoyl-L-aminobutyric acid + H2O -> benzoate + L-aminobutyric acid; Soil bacterium [Levy 1969]
- N-benzoyl-L-aminobutyric acid + H2O => benzoate + L-aminobutyric acid; Rhodococcus equi [Miyagawa 1986]
- p-chlorobenzoyl-Ala + H2O => p-chlorobenzoate + Ala; Rhodococcus equi [Miyagawa 1986]
- p-chlorobenzoyl-Gly + H2O => p-chlorobenzoate + Gly; Rhodococcus equi [Miyagawa 1986]
- p-hydroxybenzoyl-Ala + H2O => p-hydroxybenzoate + Ala; Rhodococcus equi [Miyagawa 1986]
- p-methoxybenzoyl-Gly + H2O => p-methoxybenzoate + Gly; Rhodococcus equi [Miyagawa 1986]
- p-methoxyenzoyl-Ala + H2O => p-methoxybenzoate + Ala; Rhodococcus equi [Miyagawa 1986]
- p-nitrobenzoyl-Ala + H2O => p-nitrobenzoate + Ala; Rhodococcus equi [Miyagawa 1986]
- p-nitrobenzoyl-Gly + H2O => p-nitrobenzoate + Gly; Rhodococcus equi [Miyagawa 1986]
- Phe-Ala + H2O => Phe + Ala; Soil bacterium [Levy 1969]
- Ser-Ala + H2O => Ser + Ala; Soil bacterium [Levy 1969]
- Tyr-Ala + H2O => Tyr + Ala; Soil bacterium [Levy 1969]

Metals and ions:
- no effect: Co2+, Mn2+, Mg2+, Fe3+, Fe2+, Cu2+, Cd2+, Ni2+; Soil bacterium [Levy 1969]
- Co2+ (146% activation at 0.5 mM, optimum concentration); Rhodococcus equi [Miyagawa 1986]
- Mg2+ (can partially replace cobalt); Rhodococcus equi [Miyagawa 1986]
- Ni2+ (can partially replace cobalt); Rhodococcus equi [Miyagawa 1986]
- Zn2+ (required); Soil bacterium [Levy 1969]

Inhibitors (-):
- not: compounds containing carboxyl-terminal Met or Gly; Soil bacterium [Levy 1969]
- simultaneous mutational deletion of enzyme activity and penicillin-binding component IV; Escherichia coli [Iwaya 1977]
- 1,10-phenanthroline (100% inhibition at 1 mM); Rhodococcus equi [Miyagawa 1986]
- 2-2'-dipyridyl (80% inhibition at 1 mM); Rhodococcus equi [Miyagawa 1986]
- 8-hydroxyquinoline (100% inhibition at 1 mM); Rhodococcus equi [Miyagawa 1986]
- Ag2+ (100% inhibition at 1 mM); Rhodococcus equi [Miyagawa 1986]
- Benzoyl-Ala (at least 30% inhibition at 0.3 mM; competitive, Ki: 0.009 mM); Soil bacterium [Levy 1969]
- benzoyl-Leu-Ala (at least 30% inhibition at 0.3 mM); Soil bacterium [Levy 1969]
- carboxyl-terminal Ala containing compounds; Soil bacterium [Levy 1969]
- Cu2+ (100% inhibition at 1 mM); Rhodococcus equi [Miyagawa 1986]
- Fe2+ (33% inhibition at 1 mM); Rhodococcus equi [Miyagawa 1986]
- Fe3+ (47% inhibition at 1 mM); Rhodococcus equi [Miyagawa 1986]
- Gly-Ala (non-competitive, Ki: 0.13 mM); Soil bacterium [Levy 1969]
- Hg2+ (100% inhibition at 1 mM); Rhodococcus equi [Miyagawa 1986]
- His-Ala (non-competitive, Ki: 0.34 mM); Soil bacterium [Levy 1969]
- iodoacetic acid (25% inhibition at 1 mM); Rhodococcus equi [Miyagawa 1986]
- PCMB (100% inhibition at 1 mM); Rhodococcus equi [Miyagawa 1986]
- Phe-Ala (at least 30% inhibition at 0.3 mM); Soil bacterium [Levy 1969]
- phosphate buffer; Soil bacterium [Levy 1969]
- Tyr-Ala (at least 30% inhibition at 0.3 mM); Soil bacterium [Levy 1969]

Ki:
- 0.009 mM for Benzoyl-Ala; Soil bacterium [Levy 1969]
- 0.13 mM for Gly-Ala (non-competitive); Soil bacterium [Levy 1969]
- 0.34 mM for His-Ala (non-competitive); Soil bacterium [Levy 1969]

KM:
- 4.3 mM for N-Benzoyl-Ala; Soil bacterium [Levy 1969]
- 4.3 mM for N-benzoyl-L-aminobutyric acid; Soil bacterium [Levy 1969]
- 6.7 mM for N-benzoyl-Gly; Soil bacterium [Levy 1969]

Specific activity:
- activities per g wet weight 10fold higher in wild-type than in K12 cells; Escherichia coli [Iwaya 1977]
- 0.07 µmol/min/mg; Rhodococcus equi [Miyagawa 1986]
- 8.3 µmol/min/mg; Soil bacterium [Levy 1969]

Subunits:
- hexamer (6 * 40000, SDS-PAGE); Rhodococcus equi [Miyagawa 1986]

Molecular weight:
- 230000 Da (gel filtration); Rhodococcus equi [Miyagawa 1986]
- 40000 Da (6 * 40000, SDS-PAGE); Rhodococcus equi [Miyagawa 1986]

pH optimum:
- 7-8; Soil bacterium [Levy 1969]
- 8; Rhodococcus equi [Miyagawa 1986]

Temperature optimum:
- 30 °C (assay at); Soil bacterium [Levy 1969]
- 45 °C; Rhodococcus equi [Miyagawa 1986]

Thermal stability:
- 45 °C (below); Rhodococcus equi [Miyagawa 1986]

Application:
- medicine (possible penicillin target); Escherichia coli [Iwaya 1977]

References:
[Levy 1969] Levy, C.C.; Goldman, P. Bacterial peptidases. 3. An enzyme specific for N-acyl linkages to alanine (1969), J. Biol. Chem., 244, 4467-4472.
[Iwaya 1977] Iwaya, M.; Strominger, J.L. Simultaneous deletion of D-alanine carboxypeptidase IB-C and penicillin-binding component IV in a mutant of Escherichia coli K12 (1977), Proc. Natl. Acad. Sci. USA, 74, 2980-2984.
[Miyagawa 1986] Miyagawa, E.; Harada, T.; Motoki, Y. Purification and properties of N-benzoyl-L-alanine aminohydrolase from Corynebacterium equi (1986), Agric. Biol. Chem., 50, 1527-1531.